Reaction: L-Tyrosine <-> CO2 + Tyramine (SABIO-RK)

Arabidopsis thaliana: tyrosine decarboxylase (EC 4.1.1.25), ELI5 (Q8RY79). Source: Gene expression and characterization of a stress-induced tyrosine decarboxylase from Arabidopsis thaliana (PMID 19450582).
  - L-Tyrosine => CO2 + Tyramine; cofactor Pyridoxal phosphate; rate law Michaelis-Menten; recombinant; pH 7.5, 30 °C; concentration(unknown compound) 0.0167 mg/ml, Km(L-Tyrosine) 0.000745 ± 2.5e-05 M, concentration(L-Tyrosine) 0 to 0.0035 M, concentration(Pyridoxal phosphate) 0.001 M, Vmax 6.1e-05 katal g^-1
Enterococcus faecalis: tyrosine decarboxylase (EC 4.1.1.25), tyrDC (P0DTQ4). Source: Discovery and inhibition of an interspecies gut bacterial pathway for Levodopa metabolism (PMID 31196984).
  - L-Tyrosine => CO2 + Tyramine; cofactor Pyridoxal phosphate; rate law Michaelis-Menten; recombinant; 22 °C; kcat/Km(L-Tyrosine) 2.02e+11 ± 1.4e+10 M^-1 s^-1, concentration(L-Tyrosine) 0.0001 to 0.0018 M, Km(L-Tyrosine) 0.0003149 ± 1.55e-05 M, Vmax 6.363e-06 ± 1.02e-07 M s^-1, concentration(unknown compound) 1.5e-07 M, concentration(Pyridoxal phosphate) 0.0002 M, kcat 63.63 ± 1.02 s^-1
Enterococcus faecalis: tyrosine decarboxylase (EC 4.1.1.25), tdc (Q838D6). Source: Gut bacterial tyrosine decarboxylases restrict levels of levodopa in the treatment of Parkinson's disease (PMID 30659181).
  - L-Tyrosine => CO2 + Tyramine; cofactor Pyridoxal phosphate; rate law Michaelis-Menten; recombinant; concentration(L-Tyrosine) 0.00025 to 0.0025 M, Vmax 1.16e-06 ± 4.833e-08 M s^-1, concentration(Pyridoxal phosphate) 0.0001 M, kcat 116 ± 4.8 s^-1, Km(L-Tyrosine) 0.0006 ± 0.0001 M, kcat/Km(L-Tyrosine) 2.036e+05 M^-1 s^-1, concentration(unknown compound) 1e-08 M
Enterococcus faecium: tyrosine decarboxylase (EC 4.1.1.25). Source: Gut bacterial tyrosine decarboxylases restrict levels of levodopa in the treatment of Parkinson's disease (PMID 30659181).
  - L-Tyrosine => Tyramine + CO2; cofactor Pyridoxal phosphate; rate law Michaelis-Menten; recombinant; kcat 36.73 ± 4.117 s^-1, kcat/Km(L-Tyrosine) 2.488e+04 M^-1 s^-1, concentration(Pyridoxal phosphate) 0.0001 M, Km(L-Tyrosine) 0.0015 ± 0.0003 M, concentration(L-Tyrosine) 0.00025 to 0.0025 M, concentration(unknown compound) 1e-08 M, Vmax 3.667e-07 ± 4.167e-08 M s^-1
Enterococcus faecium: tyrosine decarboxylase (EC 4.1.1.25), tdc (A0A481NV25). Source: Gut bacterial tyrosine decarboxylases restrict levels of levodopa in the treatment of Parkinson's disease (PMID 30659181).
  - L-Tyrosine => CO2 + Tyramine; cofactor Pyridoxal phosphate; rate law Michaelis-Menten; recombinant; concentration(unknown compound) 1e-08 M, concentration(Pyridoxal phosphate) 0.0001 M, kcat 7.26 ± 0.32 s^-1, concentration(L-Tyrosine) 0.00025 to 0.0025 M, Km(L-Tyrosine) 0.0002 ± 5e-05 M, kcat/Km(L-Tyrosine) 4.263e+04 M^-1 s^-1, Vmax 7.333e-08 ± 3.333e-09 M s^-1
Periplaneta americana: tyrosine decarboxylase (EC 4.1.1.25). Source: Some aspects on L-dopa decarboxylase and p-tyrosine decarboxylase in the central nervous and peripheral tissues of the American cockroach Periplaneta americana (PMID 2888574).
  - L-Tyrosine => Tyramine + CO2; tissue brain; pH 7.5, 22 °C; concentration(L-Tyrosine) 0.001 M, Km(L-Tyrosine) 5.3e-05 ± 1.8e-05 M, Vmax 4.111e-09 ± 4.722e-10 mol s^-1 g^-1